perillyl alcohol
Mus musculus, Comparative Toxicogenomics Database, MeSH C032208

Perillyl alcohol results in increased expression of mRNA:
- Fbxo32 (PMID 19406843)

Perillyl alcohol results in increased expression of protein:
- Fbxo32 (PMID 19406843)

Interactions in context:
- perillyl alcohol inhibits the reaction [Tetradecanoylphorbol Acetate results in decreased expression of BAX protein] (PMID 19161993)
- perillyl alcohol inhibits the reaction [Tetradecanoylphorbol Acetate results in increased expression of BCL2 protein] (PMID 19161993)
- perillyl alcohol inhibits the reaction [Tetradecanoylphorbol Acetate results in decreased activity of CAT protein] (PMID 19161993)
- perillyl alcohol inhibits the reaction [Tetradecanoylphorbol Acetate results in decreased expression of GSR protein] (PMID 19161993)
- perillyl alcohol inhibits the reaction [Tetradecanoylphorbol Acetate results in increased phosphorylation of MAPK1 protein] (PMID 19161993)
- perillyl alcohol inhibits the reaction [Tetradecanoylphorbol Acetate results in increased phosphorylation of MAPK3 protein] (PMID 19161993)
- perillyl alcohol inhibits the reaction [Tetradecanoylphorbol Acetate results in increased activity of ODC1 protein] (PMID 19161993)
- perillyl alcohol inhibits the reaction [Tetradecanoylphorbol Acetate results in increased expression of RAF1 protein] (PMID 19161993)

Effects on cell and tissue processes:
- perillyl alcohol results in increased negative regulation of cell population proliferation, in Melanocytes, Cell Line, Tumor (PMID 9164984)
